Curated chemical-gene interactions, Comparative Toxicogenomics Database
Organism: Mus musculus

The compound results in increased activity of protein:
- Casp3 (PMID 20047973)

Interactions in context:
- 4,4'-Diisothiocyanostilbene-2,2'-Disulfonic Acid inhibits the reaction [the compound results in increased phosphorylation of and affects the localization of MAPK8 protein] (PMID 19815690)
- Amiloride inhibits the reaction [the compound results in increased phosphorylation of and affects the localization of MAPK8 protein] (PMID 19815690)
- the compound results in increased phosphorylation of and affects the localization of MAPK8 protein (PMID 19815690)
- 4,4'-Diisothiocyanostilbene-2,2'-Disulfonic Acid inhibits the reaction [the compound results in increased phosphorylation of and affects the localization of MAPK9 protein] (PMID 19815690)
- Amiloride inhibits the reaction [the compound results in increased phosphorylation of and affects the localization of MAPK9 protein] (PMID 19815690)
- the compound results in increased phosphorylation of and affects the localization of MAPK9 protein (PMID 19815690)

Compound: azaspiracid (MeSH C406592)
